MARF1: pathway-derived functional interactions
Reactome functional interaction network. Organism: Homo sapiens.

MARF1 is acted on by [expression control] NFKB1.